Organism: Vibrio cholerae MJ-1236
Source: CollecTF

Activated targets (6):
- VCD_000453: site TTATTGATATTAGTGTTTATAT at NC_012667.1:513241-513262, Comparative genomics search, EMSA, Luciferase reporter assay, Multiple sequence alignment (MSA), PSSM site search, PMID 19276207
- VCD_000641: site TTATTGAGCGTTTTGTGGGTAA at NC_012667.1:740127-740148, EMSA, Luciferase reporter assay, PSSM site search, PMID 19276207
- VCD_001556: site TTATTGGTTTTATTGTGGCTTT at NC_012668.1:596863-596884, EMSA, Luciferase reporter assay, PSSM site search, PMID 19276207
- VCD_000466: site TTACTGAGTAGTTTGTGACACG at NC_012667.1:526468-526489, Comparative genomics search, EMSA, Luciferase reporter assay, Multiple sequence alignment (MSA), PSSM site search, PMID 19276207
- VCD_003401: site CTATTGATAAAGATGTAGTCTT at NC_012668.1:2664626-2664647, Comparative genomics search, EMSA, Multiple sequence alignment (MSA), PSSM site search, PMID 19276207
- VCD_001458: site TTATTGACTGATCACTAATAAA at NC_012668.1:498737-498758, EMSA, Luciferase reporter assay, PSSM site search, PMID 19276207

Repressed targets (20):
- VCD_001716: site TGAGAATAATGTCA at NC_012668.1:773431-773444, Beta-gal reporter assay, DNAse footprinting, EMSA, Visual sequence inspection, PMID 12421317; site TATTGAGAATAATGTCAGTTT at NC_012668.1:773427-773447, Consensus search, Luciferase reporter assay [PMID:21926235 ], PMID 21926235; site TTATTGAGAATAATGTCAGTTT at NC_012668.1:773427-773448, Comparative genomics search, EMSA, Luciferase reporter assay, Multiple sequence alignment (MSA), PSSM site search, PMID 19276207
- VCD_000383: site TATTGATATTCTTAATATTGA at NC_012667.1:443570-443590, Consensus search, EMSA, Luciferase reporter assay [PMID:21926235 ], PMID 21926235
- VCD_001025: site CAAATAACAAAATAATCATTAG at NC_012668.1:7094-7115, Consensus search, DNAse footprinting, EMSA, Luciferase reporter assay, RACE PCR, Site directed mutagenesis, PMID 15838027
- VCD_003131: site TTATTGATTTTTATGTGCCACA at NC_012668.1:2373384-2373405, EMSA, Luciferase reporter assay, PSSM site search, PMID 19276207
- VCD_002332: site CTATTGATTATTATGTGAGAAA at NC_012668.1:1436941-1436962, EMSA, Luciferase reporter assay, PSSM site search, PMID 19276207
- VCD_000099: site TAATTGATTATTGTGTAACTAT at NC_012667.1:109703-109724, EMSA, Luciferase reporter assay, PSSM site search, PMID 19276207
Operon VCD_000008 to VCD_000009
  - VCD_000008: site TTATTGATTTTTAATCAAATAA at NC_012667.1:6297-6318, EMSA, Luciferase reporter assay, PSSM site search, PMID 19276207
  - VCD_000009
- VCD_003123: site TTATTGATTGGCCGAATAAAAA at NC_012668.1:2363581-2363602, EMSA, Luciferase reporter assay, PSSM site search, PMID 19276207
- VCD_003162: site TTAATGAGAATAATAATTGTAA at NC_012668.1:2408271-2408292, EMSA, Luciferase reporter assay, PSSM site search, PMID 19276207
- VCD_001175: site TAATTGATTGTAATCAGATTGT at NC_012668.1:158176-158197, EMSA, Luciferase reporter assay, PSSM site search, PMID 19276207
- VCD_003338: site TAATTGACTCAAAAATAAACAA at NC_012668.1:2593015-2593036, EMSA, Luciferase reporter assay, PSSM site search, PMID 19276207
Operon VCD_001729 to VCD_001730
  - VCD_001729: site CTATTTATTGAGAAAATAGGTC at NC_012668.1:789014-789035, EMSA, Luciferase reporter assay, PSSM site search, PMID 19276207
  - VCD_001730
Operon VCD_002932 to VCD_002931
  - VCD_002932: site TTATTGAAAGGAAATAGCCATG at NC_012668.1:2134437-2134458, EMSA, Luciferase reporter assay, PSSM site search, PMID 19276207
  - VCD_002931
Operon VCD_000066 to VCD_000067
  - VCD_000066: site TTATTGAAAAATAAAAATAAGT at NC_012667.1:71555-71576, EMSA, Luciferase reporter assay, PSSM site search, PMID 19276207
  - VCD_000067
Operon VCD_001442 to VCD_001443
  - VCD_001442: site TTATTTAGCCGCCAATAATAAT at NC_012668.1:474596-474617, EMSA, Luciferase reporter assay, PSSM site search, PMID 19276207
  - VCD_001443

Regulon: HapR regulon
Regulator gene: A0A0H3Q915
